Organism: Homo sapiens

Complexes listed under this subunit:
[this subunit] x4 [PDB; PDB:8hkk, PDB:8hk6, PDB:8hkq, PDB:8hkm, PDB:8hir, PDB:8hkf]

Subunit: KCNT1